Biotin biosynthesis in Paraburkholderia xenovorans (strain LB400)

Class: Cofactor biosynthesis

Member: 8-amino-7-oxononanoate synthase, gene bioF (Bxeno_A0198), UniProt Q146K3, EC 2.3.1.47
  6-carboxyhexanoyl-[ACP] + L-alanine + H(+) = (8S)-8-amino-7-oxononanoate + holo-[ACP] + CO2 [RHEA:42288]
  Cofactors: pyridoxal 5'-phosphate
  Function: Catalyzes the decarboxylative condensation of pimeloyl-[acyl-carrier protein] and L-alanine to produce 8-amino-7-oxononanoate (AON), [acyl-carrier protein], and carbon dioxide.
  Evidence for the pathway: by sequence model

Sub-pathway: biotin from 7,8-diaminononanoate
Step 2 of 2: Biotin synthase, gene bioB (Bxeno_A0196), UniProt Q146K5, EC 2.8.1.6
  (4R,5S)-dethiobiotin + (sulfur carrier)-SH + 2 reduced [2Fe-2S]-[ferredoxin] + 2 S-adenosyl-L-methionine = (sulfur carrier)-H + biotin + 2 5'-deoxyadenosine + 2 L-methionine + 2 oxidized [2Fe-2S]-[ferredoxin] [RHEA:22060]
  Cofactors: [4Fe-4S] cluster, [2Fe-2S] cluster
  Evidence for the pathway: by sequence model
